Subunit: SULT1C2
Organism: Homo sapiens

Complexes listed under this subunit:
- SULT1C2 x2 [PDB; PDB:3bfx]